Pathway figure: Schematic pathway for TNFA and IL-1B signaling of cellular proliferation
Paper: Tumour necrosis factor-α- and interleukin-1β-stimulated cell proliferation through activation of mitogen-activated protein kinase in canine tracheal smooth muscle cells. Chuen-Mao Yang, et al. Br J Pharmacol. 2000 Jun;130(4):891-899. PMC1572122, Figure 8
Possible Homo sapiens genes, matched automatically to the figure's text: PC, PRKCE, PRKCG, IL1B, PRKCB, PRKCA, PRKCD, PRKD3, PDIA3, MAPK10, MAPK13, MAP2K2, MAPK1, MAPK3, MAPK8, MAPK11, MAPK12, MAP2K1, TNF, PRKCZ, MAPK14, MAPK9, PRKCH, PRKCI, PRKCQ

Caption: Schematic pathway for TNF-α and IL-1β signaling of cellular proliferation. Each solid line and arrow represents a step in an activating pathway. Each T-shaped and dashed line represents inactivation or inhibition. TNF-α and IL-1β bind to their receptors (R) and activate phosphatidylcholine-phospholipase C (PC-PLC) and phosphatidylinositide-phospholipase C (PI-PLC) through the phosphorylation of tyrosine kinase (TK) to induce protein kinase C (PKC) activation. Activation of PKC leads to sequential phosphorylation of MEK1/2 and p42/p44 MAPK that relays extracellular signalling into nuclei. TNF-α and IL-1β induce activation of the components of downstream p42/p44 MAPK and enhance DNA synthesis and cell proliferation in TSMCs.
